Mitochondrial ROS
New Insights Into Molecular Mechanisms of Diabetic Kidney Disease. Shawn S. Badal, et al. Am J Kidney Dis. ;63(2 0 2):S63-S83. PMC3932114, F1

Mitochondrial ROS. The mitochondrial matrix contains the components of the TCA cycle and the β-oxidative pathway, which provide reduced NADH and FADH2 to the electron transport chain, leading to generation of a proton gradient across the inner mitochondrial membrane. Under high-glucose conditions, pyruvate is shuttled to the mitochondria, where it is oxidized by the TCA cycle to produce 4 molecules of NADH and 1 molecule of FADH2.

Automatic matches of the figure's words to Homo sapiens gene names (unchecked): SOD1, FES, HMOX2
